Organism: Photorhabdus laumondii subsp. laumondii (strain DSM 15139 / CIP 105565 / TT01) (Photorhabdus luminescens subsp. laumondii)

Member: Cobalamin biosynthesis protein CobD, gene cobD (plu2998), UniProt Q7N2S6
  Location: Cell membrane; Multi-pass membrane protein
  Function: Converts cobyric acid to cobinamide by the addition of aminopropanol on the F carboxylic group.
  Evidence for the pathway: by sequence model
Member: Cobyric acid synthase, gene cobQ (plu2987), UniProt Q7N2T7
  Function: Catalyzes amidations at positions B, D, E, and G on adenosylcobyrinic A,C-diamide. NH(2) groups are provided by glutamine, and one molecule of ATP is hydrogenolyzed for each amidation.
  Evidence for the pathway: by sequence model

Sub-pathway: precorrin-2 from uroporphyrinogen III
Step 1 of 1: Siroheme synthase, gene cysG (plu0708), UniProt Q7N8L2, EC 2.1.1.107, 1.3.1.76, 4.99.1.4
  uroporphyrinogen III + 2 S-adenosyl-L-methionine = precorrin-2 + 2 S-adenosyl-L-homocysteine + H(+) [RHEA:32459]
  precorrin-2 + NAD(+) = sirohydrochlorin + NADH + 2 H(+) [RHEA:15613]
  siroheme + 2 H(+) = sirohydrochlorin + Fe(2+) [RHEA:24360]
  Function: Multifunctional enzyme that catalyzes the SAM-dependent methylations of uroporphyrinogen III at position C-2 and C-7 to form precorrin-2 via precorrin-1. Then it catalyzes the NAD-dependent ring dehydrogenation of precorrin-2 to yield sirohydrochlorin. Finally, it catalyzes the ferrochelation of sirohydrochlorin to yield siroheme.
  Evidence for the pathway: by sequence model

Sub-pathway: sirohydrochlorin from precorrin-2
Step 1 of 1: Siroheme synthase, gene cysG (plu0708), UniProt Q7N8L2, EC 2.1.1.107, 1.3.1.76, 4.99.1.4
  uroporphyrinogen III + 2 S-adenosyl-L-methionine = precorrin-2 + 2 S-adenosyl-L-homocysteine + H(+) [RHEA:32459]
  precorrin-2 + NAD(+) = sirohydrochlorin + NADH + 2 H(+) [RHEA:15613]
  siroheme + 2 H(+) = sirohydrochlorin + Fe(2+) [RHEA:24360]
  Function: Multifunctional enzyme that catalyzes the SAM-dependent methylations of uroporphyrinogen III at position C-2 and C-7 to form precorrin-2 via precorrin-1. Then it catalyzes the NAD-dependent ring dehydrogenation of precorrin-2 to yield sirohydrochlorin. Finally, it catalyzes the ferrochelation of sirohydrochlorin to yield siroheme.
  Evidence for the pathway: by sequence model

Sub-pathway: cob(II)yrinate a,c-diamide from sirohydrochlorin (anaerobic route)
Step 6 of 10: Cobalt-precorrin-5B C(1)-methyltransferase, gene cbiD (plu2996), UniProt Q7N2S8, EC 2.1.1.195
  Co-precorrin-5B + S-adenosyl-L-methionine = Co-precorrin-6A + S-adenosyl-L-homocysteine [RHEA:26285]
  Evidence for the pathway: by sequence model

Pathway: adenosylcobalamin biosynthesis (cofactor biosynthesis) in Photorhabdus laumondii subsp. laumondii (strain DSM 15139 / CIP 105565 / TT01) (Photorhabdus luminescens subsp. laumondii).
